N-(4-(2-(4-(3-cyano-5-trifluoromethylphenyl)piperazin-1-yl)ethyl)cyclohexyl)-3-pyridinesulfonic amide
organism not stated, Comparative Toxicogenomics Database, MeSH C539157

Interactions in context:
- N-(4-(2-(4-(3-cyano-5-trifluoromethylphenyl)piperazin-1-yl)ethyl)cyclohexyl)-3-pyridinesulfonic amide binds to and results in decreased activity of DRD2 protein (PMID 18548231)
- N-(4-(2-(4-(3-cyano-5-trifluoromethylphenyl)piperazin-1-yl)ethyl)cyclohexyl)-3-pyridinesulfonic amide binds to and results in decreased activity of DRD3 protein (PMID 18548231)
